RHEA:23556: D-alanine gamma-glutamyltransferase

Enzyme classification: EC 2.3.2.14, D-alanine gamma-glutamyltransferase
Equation: D-alanine + L-glutamine = gamma-L-glutamyl-D-alanine + NH4(+)
Left side:
- D-alanine [D-alanine zwitterion]: CHEBI:57416; formula C3H7NO2, charge 0; SMILES C[C@@H]([NH3+])C(=O)[O-]
- L-glutamine [L-glutamine zwitterion]: CHEBI:58359; formula C5H10N2O3, charge 0; SMILES NC(=O)CC[C@H]([NH3+])C(=O)[O-]
Right side:
- gamma-L-glutamyl-D-alanine [L-γ-glutamyl-D-alaninate(1−)]: CHEBI:57915; formula C8H13N2O5, charge -1; SMILES C[C@@H](NC(=O)CC[C@H]([NH3+])C(=O)[O-])C(=O)[O-]
- NH4(+) [ammonium]: CHEBI:28938; formula H4N, charge 1; SMILES [NH4+]
Reaction SMILES (left to right): C[C@@H]([NH3+])C(=O)[O-].NC(=O)CC[C@H]([NH3+])C(=O)[O-]>>C[C@@H](NC(=O)CC[C@H]([NH3+])C(=O)[O-])C(=O)[O-].[H][N+]([H])([H])[H]
Status: approved, chemically balanced.
Gene Ontology function: GO:0047811 D-alanine gamma-glutamyltransferase activity
Cross-references: MetaCyc D-ALANINE-GAMMA-GLUTAMYLTRANSFERASE-RXN; KEGG R01149
Comment: Published in: Kawasaki, Y., Ogawa, T. and Sasaoka, K. Occurrence and some properties of a novel gamma-glutamyltransferase responsible for the synthesis of gamma-L-glutamyl-D-alanine in pea-seedlings. Biochim. Biophys. Acta 716 (1982) 194–200.
